Reaction: Na(+) (MNXM27) [side 1] + L-serine (MNXM737787) [side 1] + L-methionine (MNXM738804) [side 2] = Na(+) (MNXM27) [side 2] + L-serine (MNXM737787) [side 2] + L-methionine (MNXM738804) [side 1]
Mass and charge balanced. Transport between compartments.
Compounds:
- Na(+) (MNXM27; chebi:29101), Na, charge 1, SMILES [Na+]
- L-serine (MNXM737787; chebi:33384), C3H7NO3, charge 0, SMILES [NH3+][C@@H](CO)C(=O)[O-]
- L-methionine (MNXM738804; chebi:57844), C5H11NO2S, charge 0, SMILES CSCC[C@H]([NH3+])C(=O)[O-]

The same reaction in each source database:
- BiGG: Sodium [cytosol] + L-Serine [cytosol] + L-Methionine [extracellular] = L-Methionine [cytosol] + Sodium [extracellular] + L-Serine [extracellular]
- VMH: Sodium [extracellular] + L-serine [extracellular] + L-methionine [cytosol] => Sodium [cytosol] + L-serine [cytosol] + L-methionine [extracellular]

Names: Y+LAT2 Utilized transport

Source identifiers: BiGG r1720, VMH r1720
MetaNetX MNXR105650
